Urea cycle: steps and enzymes across species

Class: Nitrogen metabolism. Curated in 43 organisms.

Sub-pathway: L-citrulline from L-ornithine and carbamoyl phosphate
Step 1 of 1:
- Ornithine transcarbamylase, mitochondrial (EC 2.1.3.3), 7 proteins: carbamoyl phosphate + L-ornithine = L-citrulline + phosphate + H(+)
- Ornithine carbamoyltransferase, mitochondrial (EC 2.1.3.3), 1 protein: carbamoyl phosphate + L-ornithine = L-citrulline + phosphate + H(+)

Sub-pathway: (N(omega)-L-arginino)succinate from L-aspartate and L-citrulline
Step 1 of 1:
- Argininosuccinate synthase (EC 6.3.4.5), 8 proteins: L-citrulline + L-aspartate + ATP = 2-(N(omega)-L-arginino)succinate + AMP + diphosphate + H(+)

Sub-pathway: L-arginine and fumarate from (N(omega)-L-arginino)succinate
Step 1 of 1:
- Argininosuccinate lyase (EC 4.3.2.1), 6 proteins: 2-(N(omega)-L-arginino)succinate = fumarate + L-arginine

Sub-pathway: L-ornithine and urea from L-arginine
Step 1 of 1:
- Arginase (EC 3.5.3.1), 26 proteins: L-arginine + H2O = urea + L-ornithine
- Arginase-1 (EC 3.5.3.1), 7 proteins: L-arginine + H2O = urea + L-ornithine
- Arginase-2, mitochondrial (EC 3.5.3.1), 5 proteins: L-arginine + H2O = urea + L-ornithine
- Arginase 1, mitochondrial (EC 3.5.3.1, 3.5.3.11), 3 proteins: L-arginine + H2O = urea + L-ornithine; agmatine + H2O = urea + putrescine
- Guanidino acid hydrolase, mitochondrial (EC 3.5.3.-, 3.5.3.1, 3.5.3.7, 3.5.3.17), 3 proteins: 3-guanidinopropanoate + H2O = urea + beta-alanine; 4-guanidinobutanoate + H2O = urea + 4-aminobutanoate; taurocyamine + H2O = urea + taurine; L-arginine + H2O = urea + L-ornithine
- Arginase 2, chloroplastic/mitochondrial (EC 3.5.3.1, 3.5.3.11), 2 proteins: L-arginine + H2O = urea + L-ornithine; agmatine + H2O = urea + putrescine
- Arginase, mitochondrial (EC 3.5.3.1, 3.5.3.11), 1 protein: L-arginine + H2O = urea + L-ornithine; agmatine + H2O = urea + putrescine
- Arginase, hepatic (EC 3.5.3.1), 1 protein: L-arginine + H2O = urea + L-ornithine
- Arginase, non-hepatic 1 (EC 3.5.3.1), 1 protein: L-arginine + H2O = urea + L-ornithine
- Arginase, non-hepatic 2 (EC 3.5.3.1), 1 protein: L-arginine + H2O = urea + L-ornithine
- Arginase, non-hepatic 3 (EC 3.5.3.1), 1 protein: L-arginine + H2O = urea + L-ornithine
